# The Diphtheria Toxin (DT) Family (TC 1.C.7)

Transporter Classification Database family. Class 1: Channels/Pores; subclass 1.C: Pore-Forming Toxins (Proteins and Peptides). 4 transport systems.

1.C.7.1.1  Diphtheria toxin (DT) Corynebacterium diphtheriae phage beta DT of corynebacteriophage beta
Substrates: peptide
Protein: P00587 - Diphtheria toxin - Corynephage omega - 1 TMS - Secreted / Multi-pass membrane protein
PMIDs: 6314249

1.C.7.1.2  Uncharacterized protein of 519 aas
Example: Bacteria Actinobacteria UP of Streptomyces roseoverticillatus
Protein: WP_030364034.1 - hypothetical protein - Streptomyces roseoverticillatus

1.C.7.2.1  Diphtheria toxin,DT, translocation domain protein of 908 aas
Example: Eukaryota Fungi DT of Metarhizium robertsii (Metarhizium anisopliae)
Substrates: protein polypeptide chain
Protein: MAA_09664 (E9FBL5) - Diphtheria toxin, translocation domain protein - Metarhizium robertsii (strain ARSEF 23 / ATCC MYA-3075)

1.C.7.2.2  Heat-labile enterotoxin, A chain, of 1081 aa
Example: Eukaryota Fungi Enterotoxin of Metarhizium guizhouense
Protein: KID84774.1 - Heat-labile enterotoxin, A chain - Metarhizium guizhouense ARSEF 977 - 4 TMS